Curated chemical-gene interactions, Comparative Toxicogenomics Database
Organism: organism not stated

The compound results in increased activity of protein:
- DLG1, HSF1 (PMID 21232033)

Interactions in context:
- Brefeldin A inhibits the reaction [the compound results in increased activity of DLG1 protein] (PMID 21232033)
- Colchicine inhibits the reaction [the compound results in increased activity of DLG1 protein] (PMID 21232033)
- Niacinamide affects the reaction [the compound results in increased expression of KCNA5 protein] (PMID 21232033)
- Resveratrol affects the reaction [the compound results in increased expression of KCNA5 protein] (PMID 21232033)

Effects on cell and tissue processes:
- the compound results in increased negative regulation of cell population proliferation, in Cells (PMID 30662405)

Compound: geranylgeranylacetone (MeSH C031049)
